Curated chemical-gene interactions, Comparative Toxicogenomics Database
Organism: Gallus gallus

The compound results in increased stability of mRNA:
- APOV1 (PMID 26452509)

Interactions in context:
- the compound inhibits the reaction [Estradiol results in increased expression of APOV1 mRNA] (PMID 26452509)
- the compound inhibits the reaction [Estradiol results in increased expression of APOV1 protein] (PMID 26452509)
- the compound inhibits the reaction [Estradiol results in increased expression of VTG2 mRNA] (PMID 26452509)
- the compound inhibits the reaction [Estradiol results in increased expression of VTG2 protein] (PMID 26452509)

Compound: pterostilbene (MeSH C107773)
